mono(2-ethyl-5-oxohexyl)phthalate
Homo sapiens, Comparative Toxicogenomics Database, MeSH C080276

Mono(2-ethyl-5-oxohexyl)phthalate affects the expression of mRNA:
- ACIN1, ANKRD10, AP1G2, ARGLU1, CCNL1, CLK1, LENG8, LUC7L3, MUC20-OT1, NEAT1, NPIPB4, PSMA3-AS1, RBM6, SON, SRSF11, TUBGCP6 (PMID 34478338)
- IGF2-AS (PMID 29385630)

Mono(2-ethyl-5-oxohexyl)phthalate results in decreased expression of mRNA:
- CCL2, CD68, CRP (PMID 32015430)

Mono(2-ethyl-5-oxohexyl)phthalate results in increased expression of protein:
- MMP1, MMP2 (PMID 36113809)

Mono(2-ethyl-5-oxohexyl)phthalate results in decreased expression of protein:
- CRP (PMID 21349512)

Mono(2-ethyl-5-oxohexyl)phthalate results in increased activity of protein:
- PPARA (PMID 28571686)

Mono(2-ethyl-5-oxohexyl)phthalate results in decreased secretion of protein:
- SHBG (PMID 24945889)

Interactions in context:
- [mono(2-ethyl-5-hydroxyhexyl) phthalate co-treated with mono-(2-ethylhexyl)phthalate co-treated with mono(2-ethyl-5-oxohexyl)phthalate co-treated with 2-ethyl-5-carboxypentyl phthalate co-treated with mono-isobutyl phthalate co-treated with mono-benzyl phthalate co-treated with monobutyl phthalate metabolite co-treated with monoethyl phthalate co-treated with monobutyl phthalate] results in increased expression of ACTB mRNA (PMID 38992643)
- [[Endocrine Disruptors results in increased abundance of mono(2-ethyl-5-oxohexyl)phthalate] which results in increased methylation of ADAM33 intron] which results in increased expression of ADAM33 mRNA (PMID 30226539, 30226539)
- [mono(2-ethyl-5-hydroxyhexyl) phthalate co-treated with mono-(2-ethylhexyl)phthalate co-treated with mono(2-ethyl-5-oxohexyl)phthalate co-treated with 2-ethyl-5-carboxypentyl phthalate co-treated with mono-isobutyl phthalate co-treated with mono-benzyl phthalate co-treated with monoethyl phthalate co-treated with monobutyl phthalate] affects the expression of CCDC163 mRNA (PMID 37160244)
- [CYP2C19 protein results in increased metabolism of mono-(2-ethylhexyl)phthalate] which results in increased chemical synthesis of mono(2-ethyl-5-oxohexyl)phthalate (PMID 22186153)
- [CYP2C9 protein polymorphism results in increased metabolism of mono-(2-ethylhexyl)phthalate] which results in increased chemical synthesis of mono(2-ethyl-5-oxohexyl)phthalate (PMID 23545481)
- [CYP2C9 protein results in increased metabolism of mono-(2-ethylhexyl)phthalate] which results in increased chemical synthesis of mono(2-ethyl-5-oxohexyl)phthalate (PMID 22186153)
- [CYP3A4 protein results in increased metabolism of mono-(2-ethylhexyl)phthalate] which results in increased chemical synthesis of mono(2-ethyl-5-oxohexyl)phthalate (PMID 23545481)
- [mono(2-ethyl-5-hydroxyhexyl) phthalate co-treated with mono-(2-ethylhexyl)phthalate co-treated with mono(2-ethyl-5-oxohexyl)phthalate co-treated with 2-ethyl-5-carboxypentyl phthalate co-treated with mono-isobutyl phthalate co-treated with mono-benzyl phthalate co-treated with monoethyl phthalate co-treated with monobutyl phthalate] affects the expression of DCAKD mRNA (PMID 37160244)
- [Diethylhexyl Phthalate results in increased abundance of mono(2-ethyl-5-oxohexyl)phthalate] which results in increased expression of ESR1 protein (PMID 38042133)
- [mono(2-ethyl-5-hydroxyhexyl) phthalate co-treated with mono-(2-ethylhexyl)phthalate co-treated with mono(2-ethyl-5-oxohexyl)phthalate co-treated with 2-ethyl-5-carboxypentyl phthalate co-treated with mono-isobutyl phthalate co-treated with mono-benzyl phthalate co-treated with monobutyl phthalate metabolite co-treated with monoethyl phthalate co-treated with monobutyl phthalate] affects the expression of EXOSC1 mRNA (PMID 38992643)
- [FLG gene polymorphism affects the susceptibility to Diethylhexyl Phthalate] which affects the abundance of mono(2-ethyl-5-oxohexyl)phthalate (PMID 24380925)
- [mono(2-ethyl-5-hydroxyhexyl) phthalate co-treated with mono-(2-ethylhexyl)phthalate co-treated with mono(2-ethyl-5-oxohexyl)phthalate co-treated with 2-ethyl-5-carboxypentyl phthalate co-treated with mono-isobutyl phthalate co-treated with mono-benzyl phthalate co-treated with monobutyl phthalate metabolite co-treated with monoethyl phthalate co-treated with monobutyl phthalate] results in decreased expression of GORASP2 mRNA (PMID 38992643)
- [mono(2-ethyl-5-hydroxyhexyl) phthalate co-treated with mono-(2-ethylhexyl)phthalate co-treated with mono(2-ethyl-5-oxohexyl)phthalate co-treated with 2-ethyl-5-carboxypentyl phthalate co-treated with mono-isobutyl phthalate co-treated with mono-benzyl phthalate co-treated with monoethyl phthalate co-treated with monobutyl phthalate] affects the expression of IFI6 mRNA (PMID 37160244)
- [Diethylhexyl Phthalate results in increased abundance of mono(2-ethyl-5-oxohexyl)phthalate] which results in increased expression of JAK3 mRNA (PMID 37093692)
- [Diethylhexyl Phthalate results in increased abundance of mono(2-ethyl-5-oxohexyl)phthalate] which affects the expression of MIRLET7C (PMID 30481674)
- [Diethylhexyl Phthalate results in increased abundance of mono(2-ethyl-5-oxohexyl)phthalate] which results in increased expression of NEFL protein (PMID 37097562)
- [Diethylhexyl Phthalate results in increased abundance of mono(2-ethyl-5-oxohexyl)phthalate] which results in increased expression of NKX2-1 mRNA (PMID 34708313)
- [mono(2-ethyl-5-hydroxyhexyl) phthalate co-treated with mono-(2-ethylhexyl)phthalate co-treated with mono(2-ethyl-5-oxohexyl)phthalate co-treated with 2-ethyl-5-carboxypentyl phthalate co-treated with mono-isobutyl phthalate co-treated with mono-benzyl phthalate co-treated with monoethyl phthalate co-treated with monobutyl phthalate] affects the expression of PFAS mRNA (PMID 37160244)
- [Diethylhexyl Phthalate results in increased abundance of mono(2-ethyl-5-oxohexyl)phthalate] which results in decreased methylation of PPARG promoter (PMID 37093692)
- [Diethylhexyl Phthalate results in increased abundance of mono(2-ethyl-5-oxohexyl)phthalate] which results in increased expression of PPARG mRNA (PMID 37093692)
- mono(2-ethyl-5-oxohexyl)phthalate binds to and affects the folding of and results in increased activity of PPARG protein (PMID 30085373)
- [mono(2-ethyl-5-hydroxyhexyl) phthalate co-treated with mono-(2-ethylhexyl)phthalate co-treated with mono(2-ethyl-5-oxohexyl)phthalate co-treated with 2-ethyl-5-carboxypentyl phthalate co-treated with mono-isobutyl phthalate co-treated with mono-benzyl phthalate co-treated with monobutyl phthalate metabolite co-treated with monoethyl phthalate co-treated with monobutyl phthalate] affects the expression of RNR2 mRNA (PMID 38992643)
- [mono(2-ethyl-5-hydroxyhexyl) phthalate co-treated with mono-(2-ethylhexyl)phthalate co-treated with mono(2-ethyl-5-oxohexyl)phthalate co-treated with 2-ethyl-5-carboxypentyl phthalate co-treated with mono-isobutyl phthalate co-treated with mono-benzyl phthalate co-treated with monoethyl phthalate co-treated with monobutyl phthalate] affects the expression of SPRY4-AS1 mRNA (PMID 37160244)
- [Diethylhexyl Phthalate results in increased abundance of mono(2-ethyl-5-oxohexyl)phthalate] which results in decreased methylation of STAT5B promoter (PMID 37093692)
- [Diethylhexyl Phthalate results in increased abundance of mono(2-ethyl-5-oxohexyl)phthalate] which results in increased expression of STAT5B mRNA (PMID 37093692)
- [mono(2-ethyl-5-hydroxyhexyl) phthalate co-treated with mono-(2-ethylhexyl)phthalate co-treated with mono(2-ethyl-5-oxohexyl)phthalate co-treated with 2-ethyl-5-carboxypentyl phthalate co-treated with mono-isobutyl phthalate co-treated with mono-benzyl phthalate co-treated with monobutyl phthalate metabolite co-treated with monoethyl phthalate co-treated with monobutyl phthalate] results in decreased expression of TP53I13 mRNA (PMID 38992643)
- [Diethylhexyl Phthalate results in increased abundance of mono(2-ethyl-5-oxohexyl)phthalate] which results in decreased secretion of TSHB protein (PMID 29734584)

Effects on cell and tissue processes:
- [[Phthalic Acids results in increased abundance of mono(2-ethyl-5-oxohexyl)phthalate] which results in decreased corticotropin-releasing hormone secretion] which results in decreased secretion of CRH protein, in Serum (PMID 31093596)
- mono(2-ethyl-5-oxohexyl)phthalate affects developmental growth (PMID 25014249)
- mono(2-ethyl-5-oxohexyl)phthalate results in decreased development of secondary male sexual characteristics, in Genitalia, Male (PMID 24945889)
- [mono(2-ethyl-5-oxohexyl)phthalate affects diacylglycerol metabolic process] which affects the abundance of Diglycerides, in Plasma (PMID 35075242)
- [Phthalic Acids results in increased abundance of mono(2-ethyl-5-oxohexyl)phthalate] which affects DNA methylation on cytosine within a CG sequence, in Fetal Blood (PMID 37120575)
- mono(2-ethyl-5-oxohexyl)phthalate affects learning (PMID 24978879)
- [[Diethylhexyl Phthalate results in increased abundance of mono(2-ethyl-5-oxohexyl)phthalate] which affects miRNA transport] which affects the expression of MIRLET7C, in Follicular Fluid, Extracellular Vesicles (PMID 30481674)
- Fatty Acids, Omega-6 affects the reaction [[Phthalic Acids results in increased abundance of mono(2-ethyl-5-oxohexyl)phthalate] which results in decreased muscle contraction], in Hand (PMID 27581612)
- [Phthalic Acids results in increased abundance of mono(2-ethyl-5-oxohexyl)phthalate] which results in decreased muscle contraction, in Hand (PMID 27581612)
- [Diethylhexyl Phthalate results in increased abundance of mono(2-ethyl-5-oxohexyl)phthalate] which results in increased negative regulation of miRNA transcription, in Semen, Extracellular Vesicles (PMID 37003585)
- [[Diethylhexyl Phthalate results in increased abundance of mono(2-ethyl-5-oxohexyl)phthalate] which affects negative regulation of thyroid hormone generation] which results in decreased abundance of Thyroxine, in Serum (PMID 34708313)
- [[Diethylhexyl Phthalate results in increased abundance of mono(2-ethyl-5-oxohexyl)phthalate] which results in increased negative regulation of thyroid-stimulating hormone secretion] which results in decreased secretion of TSHB protein, in Serum (PMID 29734584)
- mono(2-ethyl-5-oxohexyl)phthalate results in decreased oocyte maturation, in Oocytes (PMID 26545148)
- [[Diethylhexyl Phthalate results in increased abundance of mono(2-ethyl-5-oxohexyl)phthalate] which affects positive regulation of thyroid hormone generation] which results in increased abundance of Thyroxine, in Serum (PMID 34708313)
- [[Diethylhexyl Phthalate results in increased abundance of mono(2-ethyl-5-oxohexyl)phthalate] which affects regulation of cholesterol metabolic process] which affects the abundance of Cholesterol, in Serum (PMID 37093692)
- [Diethylhexyl Phthalate results in increased abundance of mono(2-ethyl-5-oxohexyl)phthalate] which affects regulation of ncRNA transcription, in Semen, Extracellular Vesicles (PMID 37003585)
- [mono(2-ethyl-5-oxohexyl)phthalate affects regulation of thyroid hormone generation] which affects the abundance of Triiodothyronine, in Serum (PMID 32464474)
- mono(2-ethyl-5-oxohexyl)phthalate results in decreased respiratory system process, in Lung (PMID 27852937, 30737192)
- [Diethylhexyl Phthalate results in increased abundance of mono(2-ethyl-5-oxohexyl)phthalate] which results in decreased spermatogenesis, in Semen (PMID 18570050)
- [[Phthalic Acids results in increased abundance of mono(2-ethyl-5-oxohexyl)phthalate] which results in increased thyroid hormone generation] which results in increased secretion of Triiodothyronine, in Serum (PMID 31093596)
